MNXR201533: reaction in the MetaNetX namespace

Reaction: 2 Na(+) (MNXM27) [side 1] + dehydroepiandrosterone 3-sulfate (MNXM736990) [side 1] = 2 Na(+) (MNXM27) [side 2] + dehydroepiandrosterone 3-sulfate (MNXM736990) [side 2]
Mass and charge balanced. Transport between compartments.

The same reaction in each source database:
- Rhea 71091: dehydroepiandrosterone 3-sulfate(out) + 2 Na(+)(out) = dehydroepiandrosterone 3-sulfate(in) + 2 Na(+)(in)
